NFAM1 (NFAT activating protein with ITAM motif 1)
Signalling relations curated in SPIKE. Organism: Homo sapiens.

- Interacts with: ZAP70 [PMID 15143214]; SYK [PMID 15143214]